CellML model, repository ModelEngineering/ExplorerSB: A novel computational model of the human ventricular action potential and Ca transient

Publication: PMID 19835882

This CellML model is part of a CellML 1.1 model, this segment contains all the model equations describing cellular species. It is imported by smaller CellML models which describe different voltage protocols, and does not run as a standalone model. The units are consistent throughout.
ABSTRACT: We have developed a detailed mathematical model for Ca handling and ionic currents in the human ventricular myocyte. Our aims were to: (1) simulate basic excitation-contraction coupling phenomena; (2) use realistic repolarizing K current densities; (3) reach steady-state. The model relies on the framework of the rabbit myocyte model previously developed by our group, with subsarcolemmal and junctional compartments where ion channels sense higher [Ca] vs. bulk cytosol. Ion channels and transporters have been modeled on the basis of the most recent experimental data from human ventricular myocytes. Rapidly and slowly inactivating components of I(to) have been formulated to differentiate between endocardial and epicardial myocytes. Transmural gradients of Ca handling proteins and Na pump were also simulated. The model has been validated against a wide set of experimental data including action potential duration (APD) adaptation and restitution, frequency-dependent increase in Ca transient peak and [Na](i). Interestingly, Na accumulation at fast heart rate is a major determinant of APD shortening, via outward shifts in Na pump and Na-Ca exchange currents. We investigated the effects of blocking K currents on APD and repolarization reserve: I(Ks) block does not affect the former and slightly reduces the latter; I(K1) blockade modestly increases APD and more strongly reduces repolarization reserve; I(Kr) blockers significantly prolong APD, an effect exacerbated as pacing frequency is decreased, in good agreement with experimental results in human myocytes. We conclude that this model provides a useful framework to explore excitation-contraction coupling mechanisms and repolarization abnormalities at the single myocyte level.
The original paper reference is cited below:
A novel computational model of the human ventricular action potential and Ca transient, Eleonora Grandi, Francesco S. Pasqualini, Donald M. Bers, 2010, Journal of Molecular and Cellular Cardiology, volume 48, 112-121. PubMed ID: 19835882

Component parameters
  epi = 1
  R = 8314
  Frdy = 96485
  Temp = 310
  FoRT = Frdy / (R * Temp)
  Cmem = 1.381e-10
  Qpow = (Temp - 310) / 10
  cellLength = 100
  cellRadius = 10.25
  junctionLength = 0.16
  junctionRadius = 0.015
  distSLcyto = 0.45
  distJuncSL = 0.5
  DcaJuncSL = 1.64e-06
  DcaSLcyto = 1.22e-06
  DnaJuncSL = 1.09e-05
  DnaSLcyto = 1.79e-05
  Vcell = pi * cellRadius^2 * cellLength * 1e-15
  Vmyo = 0.65 * Vcell
  Vsr = 0.035 * Vcell
  Vsl = 0.02 * Vcell
  Vjunc = 0.0539 * 0.01 * Vcell
  SAjunc = 20150 * pi * 2 * junctionLength * junctionRadius
  SAsl = pi * 2 * cellRadius * cellLength
  J_ca_juncsl = 8.2413e-13
  J_ca_slmyo = 3.7243e-12
  J_na_juncsl = 1.8313e-14
  J_na_slmyo = 1.6386e-12
  Fjunc = 0.11
  Fsl = 1 - Fjunc
  Fjunc_CaL = 0.9
  Fsl_CaL = 1 - Fjunc_CaL
  Cli = 15
  Clo = 150
  Ko = 5.4
  Nao = 140
  Cao = 1.8
  Mgi = 1
  ena_junc = 1 / FoRT * ln(Nao / Na_j)
  ena_sl = 1 / FoRT * ln(Nao / Na_sl)
  ek = 1 / FoRT * ln(Ko / K_i)
  eca_junc = 1 / FoRT / 2 * ln(Cao / Ca_j)
  eca_sl = 1 / FoRT / 2 * ln(Cao / Ca_sl)
  ecl = 1 / FoRT * ln(Cli / Clo)
  GNa = 23
  GNaB = 0.000597
  IbarNaK = 1 * 1.8
  KmNaip = 11
  KmKo = 1.5
  Q10NaK = 1.63
  Q10KmNai = 1.39
  pNaK = 0.01833
  gkp = 2 * 0.001
  GClCa = 0.5 * 0.109625
  GClB = 1 * 0.009
  KdClCa = 0.1
  pNa = 0.5 * 1.5e-08
  pCa = 0.5 * 0.00054
  pK = 0.5 * 2.7e-07
  Q10CaL = 1.8
  IbarNCX = 1 * 4.5
  KmCai = 0.00359
  KmCao = 1.3
  KmNai = 12.29
  KmNao = 87.5
  ksat = 0.32
  nu = 0.27
  Kdact = 0.00015
  Q10NCX = 1.57
  IbarSLCaP = 0.0673
  KmPCa = 0.0005
  GCaB = 0.0005513
  Q10SLCaP = 2.35
  Q10SRCaP = 2.6
  Vmax_SRCaP = 0.0053114
  Kmf = 0.000246
  Kmr = 1.7
  hillSRCaP = 1.787
  ks = 25
  koCa = 10
  kom = 0.06
  kiCa = 0.5
  kim = 0.005
  ec50SR = 0.45
  Bmax_Naj = 7.561
  Bmax_Nasl = 1.65
  koff_na = 0.001
  kon_na = 0.0001
  Bmax_TnClow = 0.07
  koff_tncl = 0.0196
  kon_tncl = 32.7
  Bmax_TnChigh = 0.14
  koff_tnchca = 3.2e-05
  kon_tnchca = 2.37
  koff_tnchmg = 0.00333
  kon_tnchmg = 0.003
  Bmax_CaM = 0.024
  koff_cam = 0.238
  kon_cam = 34
  Bmax_myosin = 0.14
  koff_myoca = 0.00046
  kon_myoca = 13.8
  koff_myomg = 5.7e-05
  kon_myomg = 0.0157
  Bmax_SR = 19 * 0.0009
  koff_sr = 0.06
  kon_sr = 100
  Bmax_SLlowsl = 0.0374 * Vmyo / Vsl
  Bmax_SLlowj = 0.0046 * Vmyo / Vjunc * 0.1
  koff_sll = 1.3
  kon_sll = 100
  Bmax_SLhighsl = 0.0134 * Vmyo / Vsl
  Bmax_SLhighj = 0.00165 * Vmyo / Vjunc * 0.1
  koff_slh = 0.03
  kon_slh = 100
  Bmax_Csqn = 0.14 * Vmyo / Vsr
  koff_csqn = 65
  kon_csqn = 100
Component I_Na
  values: m = 0.00379309, h = 0.626222, j = 0.624554
  mss = 1 / (1 + exp((-(56.86 + V_m)) / 9.03))^2
  taum = 0.1292 * exp(-((V_m + 45.79) / 15.54)^2) + 0.06487 * exp(-((V_m - 4.823) / 51.12)^2)
  ah = {0 if V_m >= -40; otherwise 0.057 * exp((-(V_m + 80)) / 6.8)}
  bh = {0.77 / (0.13 * (1 + exp((-(V_m + 10.66)) / 11.1))) if V_m >= -40; otherwise 2.7 * exp(0.079 * V_m) + 310000 * exp(0.3485 * V_m)}
  tauh = 1 / (ah + bh)
  hss = 1 / (1 + exp((V_m + 71.55) / 7.43))^2
  aj = {0 if V_m >= -40; otherwise ((-25428) * exp(0.2444 * V_m) - 6.948e-06 * exp((-0.04391) * V_m)) * (V_m + 37.78) / (1 + exp(0.311 * (V_m + 79.23)))}
  bj = {0.6 * exp(0.057 * V_m) / (1 + exp((-0.1) * (V_m + 32))) if V_m >= -40; otherwise 0.02424 * exp((-0.01052) * V_m) / (1 + exp((-0.1378) * (V_m + 40.14)))}
  tauj = 1 / (aj + bj)
  jss = 1 / (1 + exp((V_m + 71.55) / 7.43))^2
  d(m)/dtime = (mss - m) / taum
  d(h)/dtime = (hss - h) / tauh
  d(j)/dtime = (jss - j) / tauj
  I_Na_junc = Fjunc * GNa * m^3 * h * j * (V_m - ena_junc)
  I_Na_sl = Fsl * GNa * m^3 * h * j * (V_m - ena_sl)
  I_Na = I_Na_junc + I_Na_sl
Component I_NaBK
  I_nabk_junc = Fjunc * GNaB * (V_m - ena_junc)
  I_nabk_sl = Fsl * GNaB * (V_m - ena_sl)
  I_nabk = I_nabk_junc + I_nabk_sl
Component I_NaK
  sigma = (exp(Nao / 67.3) - 1) / 7
  fnak = 1 / (1 + 0.1245 * exp((-0.1) * V_m * FoRT) + 0.0365 * sigma * exp((-V_m) * FoRT))
  I_nak_junc = Fjunc * IbarNaK * fnak * Ko / (1 + (KmNaip / Na_j)^4) / (Ko + KmKo)
  I_nak_sl = Fsl * IbarNaK * fnak * Ko / (1 + (KmNaip / Na_sl)^4) / (Ko + KmKo)
  I_nak = I_nak_junc + I_nak_sl
Component I_Kr
  values: x_kr = 0.0210023
  gkr = 0.035 * sqrt(Ko / 5.4)
  xrss = 1 / (1 + exp((-(V_m + 10)) / 5))
  tauxr = 550 / (1 + exp((-22 - V_m) / 9)) * 6 / (1 + exp((V_m - (-11)) / 9)) + 230 / (1 + exp((V_m - (-40)) / 20))
  d(x_kr)/dtime = (xrss - x_kr) / tauxr
  rkr = 1 / (1 + exp((V_m + 74) / 24))
  I_kr = gkr * x_kr * rkr * (V_m - ek)
Component I_Kp
  kp_kp = 1 / (1 + exp(7.488 - V_m / 5.98))
  I_kp_junc = Fjunc * gkp * kp_kp * (V_m - ek)
  I_kp_sl = Fsl * gkp * kp_kp * (V_m - ek)
  I_kp = I_kp_junc + I_kp_sl
Component I_Ks
  values: x_ks = 0.00428017
  eks = 1 / FoRT * ln((Ko + pNaK * Nao) / (K_i + pNaK * Na_i))
  gks_junc = 0.0035
  gks_sl = 0.0035
  xsss = 1 / (1 + exp((-(V_m + 3.8)) / 14.25))
  tauxs = 990.1 / (1 + exp((-(V_m + 2.436)) / 14.12))
  d(x_ks)/dtime = (xsss - x_ks) / tauxs
  I_ks_junc = Fjunc * gks_junc * x_ks^2 * (V_m - eks)
  I_ks_sl = Fsl * gks_sl * x_ks^2 * (V_m - eks)
  I_ks = I_ks_junc + I_ks_sl
Component I_to
  values: x_to_s = 0.000440446, y_to_s = 0.785116, x_to_f = 0.000440438, y_to_f = 0.999996
  GtoSlow = {1 * 0.13 * 0.12 if epi = 1; otherwise 0.13 * 0.3 * 0.964}
  GtoFast = {1 * 0.13 * 0.88 if epi = 1; otherwise 0.13 * 0.3 * 0.036}
  xtoss = 1 / (1 + exp((-(V_m - 19)) / 13))
  ytoss = 1 / (1 + exp((V_m + 19.5) / 5))
  tauxtos = 9 / (1 + exp((V_m + 3) / 15)) + 0.5
  tauytos = 800 / (1 + exp((V_m + 60) / 10)) + 30
  d(x_to_s)/dtime = (xtoss - x_to_s) / tauxtos
  d(y_to_s)/dtime = (ytoss - y_to_s) / tauytos
  I_tos = GtoSlow * x_to_s * y_to_s * (V_m - ek)
  tauxtof = 8.5 * exp(-((V_m + 45) / 50)^2) + 0.5
  tauytof = 85 * exp((-(V_m + 40)^2) / 220) + 7
  d(x_to_f)/dtime = (xtoss - x_to_f) / tauxtof
  d(y_to_f)/dtime = (ytoss - y_to_f) / tauytof
  I_tof = GtoFast * x_to_f * y_to_f * (V_m - ek)
  I_to = I_tos + I_tof
Component I_Ki
  aki = 1.02 / (1 + exp(0.2385 * (V_m - ek - 59.215)))
  bki = (0.49124 * exp(0.08032 * (V_m + 5.476 - ek)) + exp(0.06175 * (V_m - ek - 594.31))) / (1 + exp((-0.5143) * (V_m - ek + 4.753)))
  kiss = aki / (aki + bki)
  I_ki = 1 * 0.35 * sqrt(Ko / 5.4) * kiss * (V_m - ek)
Component I_ClCa
  I_ClCa_junc = Fjunc * GClCa / (1 + KdClCa / Ca_j) * (V_m - ecl)
  I_ClCa_sl = Fsl * GClCa / (1 + KdClCa / Ca_sl) * (V_m - ecl)
  I_ClCa = I_ClCa_junc + I_ClCa_sl
  I_Clbk = GClB * (V_m - ecl)
Component I_Ca
  values: d = 2.92407e-06, f = 0.995136, f_Ca_Bj = 0.0246761, f_Ca_Bsl = 0.0152723
  fss = 1 / (1 + exp((V_m + 35) / 9)) + 0.6 / (1 + exp((50 - V_m) / 20))
  dss = 1 / (1 + exp((-(V_m + 5)) / 6))
  taud = 1 * dss * (1 - exp((-(V_m + 5)) / 6)) / (0.035 * (V_m + 5))
  tauf = 1 / (0.0197 * exp(-(0.0337 * (V_m + 14.5))^2) + 0.02)
  d(d)/dtime = (dss - d) / taud
  d(f)/dtime = (fss - f) / tauf
  d(f_Ca_Bj)/dtime = 1.7 * Ca_j / 1 * (1 - f_Ca_Bj) - 0.0119 * f_Ca_Bj
  d(f_Ca_Bsl)/dtime = 1.7 * Ca_sl / 1 * (1 - f_Ca_Bsl) - 0.0119 * f_Ca_Bsl
  fcaCaMSL = 0
  fcaCaj = 0
  ibarca_j = pCa * 4 * V_m * Frdy * FoRT * (0.341 * Ca_j * exp(2 * V_m * FoRT) - 0.341 * Cao) / (exp(2 * V_m * FoRT) - 1)
  ibarca_sl = pCa * 4 * V_m * Frdy * FoRT * (0.341 * Ca_sl * exp(2 * V_m * FoRT) - 0.341 * Cao) / (exp(2 * V_m * FoRT) - 1)
  ibark = pK * V_m * Frdy * FoRT * (0.75 * K_i * exp(V_m * FoRT) - 0.75 * Ko) / (exp(V_m * FoRT) - 1)
  ibarna_j = pNa * V_m * Frdy * FoRT * (0.75 * Na_j * exp(V_m * FoRT) - 0.75 * Nao) / (exp(V_m * FoRT) - 1)
  ibarna_sl = pNa * V_m * Frdy * FoRT * (0.75 * Na_sl * exp(V_m * FoRT) - 0.75 * Nao) / (exp(V_m * FoRT) - 1)
  I_Ca_junc = Fjunc_CaL * ibarca_j * d * f * (1 - f_Ca_Bj + fcaCaj) * Q10CaL^Qpow * 0.45 * 1
  I_Ca_sl = Fsl_CaL * ibarca_sl * d * f * (1 - f_Ca_Bsl + fcaCaMSL) * Q10CaL^Qpow * 0.45 * 1
  I_Ca = I_Ca_junc + I_Ca_sl
  I_CaK = ibark * d * f * (Fjunc_CaL * (fcaCaj + 1 - f_Ca_Bj) + Fsl_CaL * (fcaCaMSL + 1 - f_Ca_Bsl)) * Q10CaL^Qpow * 0.45 * 1
  I_CaNa_junc = Fjunc_CaL * ibarna_j * d * f * (1 - f_Ca_Bj + fcaCaj) * Q10CaL^Qpow * 0.45 * 1
  I_CaNa_sl = Fsl_CaL * ibarna_sl * d * f * (1 - f_Ca_Bsl + fcaCaMSL) * Q10CaL^Qpow * 0.45 * 1
  I_CaNa = I_CaNa_junc + I_CaNa_sl
  I_Catot = I_Ca + I_CaK + I_CaNa
Component I_NCX
  Ka_junc = 1 / (1 + (Kdact / Ca_j)^2)
  Ka_sl = 1 / (1 + (Kdact / Ca_sl)^2)
  s1_junc = exp(nu * V_m * FoRT) * Na_j^3 * Cao
  s1_sl = exp(nu * V_m * FoRT) * Na_sl^3 * Cao
  s2_junc = exp((nu - 1) * V_m * FoRT) * Nao^3 * Ca_j
  s3_junc = KmCai * Nao^3 * (1 + (Na_j / KmNai)^3) + KmNao^3 * Ca_j * (1 + Ca_j / KmCai) + KmCao * Na_j^3 + Na_j^3 * Cao + Nao^3 * Ca_j
  s2_sl = exp((nu - 1) * V_m * FoRT) * Nao^3 * Ca_sl
  s3_sl = KmCai * Nao^3 * (1 + (Na_sl / KmNai)^3) + KmNao^3 * Ca_sl * (1 + Ca_sl / KmCai) + KmCao * Na_sl^3 + Na_sl^3 * Cao + Nao^3 * Ca_sl
  I_ncx_junc = Fjunc * IbarNCX * Q10NCX^Qpow * Ka_junc * (s1_junc - s2_junc) / s3_junc / (1 + ksat * exp((nu - 1) * V_m * FoRT))
  I_ncx_sl = Fsl * IbarNCX * Q10NCX^Qpow * Ka_sl * (s1_sl - s2_sl) / s3_sl / (1 + ksat * exp((nu - 1) * V_m * FoRT))
  I_ncx = I_ncx_junc + I_ncx_sl
Component I_PCa
  I_pca_junc = Fjunc * Q10SLCaP^Qpow * IbarSLCaP * Ca_j^1.6 / (KmPCa^1.6 + Ca_j^1.6)
  I_pca_sl = Fsl * Q10SLCaP^Qpow * IbarSLCaP * Ca_sl^1.6 / (KmPCa^1.6 + Ca_sl^1.6)
  I_pca = I_pca_junc + I_pca_sl
Component I_CaBK
  I_cabk_junc = Fjunc * GCaB * (V_m - eca_junc)
  I_cabk_sl = Fsl * GCaB * (V_m - eca_sl)
  I_cabk = I_cabk_junc + I_cabk_sl
Component SR_Fluxes
  values: Ry_Rr = 0.890806 mM, Ry_Ro = 7.40481e-07 mM, Ry_Ri = 9.07666e-08 mM
  MaxSR = 15
  MinSR = 1
  kCaSR = MaxSR - (MaxSR - MinSR) / (1 + (ec50SR / Ca_sr)^2.5)
  koSRCa = koCa / kCaSR
  kiSRCa = kiCa * kCaSR
  RI = 1 - Ry_Rr - Ry_Ro - Ry_Ri
  d(Ry_Rr)/dtime = kim * RI - kiSRCa * Ca_j * Ry_Rr - (koSRCa * Ca_j^2 * Ry_Rr - kom * Ry_Ro)
  d(Ry_Ro)/dtime = koSRCa * Ca_j^2 * Ry_Rr - kom * Ry_Ro - (kiSRCa * Ca_j * Ry_Ro - kim * Ry_Ri)
  d(Ry_Ri)/dtime = kiSRCa * Ca_j * Ry_Ro - kim * Ry_Ri - (kom * Ry_Ri - koSRCa * Ca_j^2 * RI)
  J_SRCarel = ks * Ry_Ro / 1 * (Ca_sr - Ca_j)
  J_serca = Q10SRCaP^Qpow * Vmax_SRCaP * ((Ca_i / Kmf)^hillSRCaP - (Ca_sr / Kmr)^hillSRCaP) / (1 + (Ca_i / Kmf)^hillSRCaP + (Ca_sr / Kmr)^hillSRCaP)
  J_SRleak = 5.348e-06 * (Ca_sr - Ca_j)
Component Na_Buffers
  values: Na_Bj = 3.45438 mM, Na_Bsl = 0.753741 mM
  d(Na_Bj)/dtime = dNa_Bj_dt
  dNa_Bj_dt = kon_na * Na_j * (Bmax_Naj - Na_Bj) - koff_na * Na_Bj
  d(Na_Bsl)/dtime = dNa_Bsl_dt
  dNa_Bsl_dt = kon_na * Na_sl * (Bmax_Nasl - Na_Bsl) - koff_na * Na_Bsl
Component Cytosolic_Ca_Buffers
  values: Tn_CL = 0.00893455 mM, Tn_CHc = 0.117412 mM, Tn_CHm = 0.010616 mM, CaM = 0.000295573 mM, Myo_c = 0.00192322 mM, Myo_m = 0.13756 mM, SRB = 0.0021736 mM
  d(Tn_CL)/dtime = kon_tncl * Ca_i * (Bmax_TnClow - Tn_CL) - koff_tncl * Tn_CL
  d(Tn_CHc)/dtime = kon_tnchca * Ca_i * (Bmax_TnChigh - Tn_CHc - Tn_CHm) - koff_tnchca * Tn_CHc
  d(Tn_CHm)/dtime = kon_tnchmg * Mgi * (Bmax_TnChigh - Tn_CHc - Tn_CHm) - koff_tnchmg * Tn_CHm
  d(CaM)/dtime = kon_cam * Ca_i * (Bmax_CaM - CaM) - koff_cam * CaM
  d(Myo_c)/dtime = kon_myoca * Ca_i * (Bmax_myosin - Myo_c - Myo_m) - koff_myoca * Myo_c
  d(Myo_m)/dtime = kon_myomg * Mgi * (Bmax_myosin - Myo_c - Myo_m) - koff_myomg * Myo_m
  d(SRB)/dtime = kon_sr * Ca_i * (Bmax_SR - SRB) - koff_sr * SRB
  J_CaB_cytosol = kon_tncl * Ca_i * (Bmax_TnClow - Tn_CL) - koff_tncl * Tn_CL + kon_tnchca * Ca_i * (Bmax_TnChigh - Tn_CHc - Tn_CHm) - koff_tnchca * Tn_CHc + kon_tnchmg * Mgi * (Bmax_TnChigh - Tn_CHc - Tn_CHm) - koff_tnchmg * Tn_CHm + kon_cam * Ca_i * (Bmax_CaM - CaM) - koff_cam * CaM + kon_myoca * Ca_i * (Bmax_myosin - Myo_c - Myo_m) - koff_myoca * Myo_c + kon_myomg * Mgi * (Bmax_myosin - Myo_c - Myo_m) - koff_myomg * Myo_m + kon_sr * Ca_i * (Bmax_SR - SRB) - koff_sr * SRB
Component Junctional_and_SL_Ca_Buffers
  values: SLL_j = 0.00740525 mM, SLL_sl = 0.00990339 mM, SLH_j = 0.073589 mM, SLH_sl = 0.114584 mM
  d(SLL_j)/dtime = kon_sll * Ca_j * (Bmax_SLlowj - SLL_j) - koff_sll * SLL_j
  d(SLL_sl)/dtime = kon_sll * Ca_sl * (Bmax_SLlowsl - SLL_sl) - koff_sll * SLL_sl
  d(SLH_j)/dtime = kon_slh * Ca_j * (Bmax_SLhighj - SLH_j) - koff_slh * SLH_j
  d(SLH_sl)/dtime = kon_slh * Ca_sl * (Bmax_SLhighsl - SLH_sl) - koff_slh * SLH_sl
  J_CaB_junction = kon_sll * Ca_j * (Bmax_SLlowj - SLL_j) - koff_sll * SLL_j + kon_slh * Ca_j * (Bmax_SLhighj - SLH_j) - koff_slh * SLH_j
  J_CaB_sl = kon_sll * Ca_sl * (Bmax_SLlowsl - SLL_sl) - koff_sll * SLL_sl + kon_slh * Ca_sl * (Bmax_SLhighsl - SLH_sl) - koff_slh * SLH_sl
Component SR_Ca_Concentrations
  values: Csqn_b = 1.19723 mM, Ca_sr = 0.55476 mM
  d(Csqn_b)/dtime = kon_csqn * Ca_sr * (Bmax_Csqn - Csqn_b) - koff_csqn * Csqn_b
  d(Ca_sr)/dtime = J_serca - (J_SRleak * Vmyo / Vsr + J_SRCarel) - (kon_csqn * Ca_sr * (Bmax_Csqn - Csqn_b) - koff_csqn * Csqn_b)
Component Na_Concentrations
  values: Na_j = 8.40537 mM, Na_sl = 8.40492 mM, Na_i = 8.40513 mM
  I_Na_tot_junc = I_Na_junc + I_nabk_junc + 3 * I_ncx_junc + 3 * I_nak_junc + I_CaNa_junc
  I_Na_tot_sl = I_Na_sl + I_nabk_sl + 3 * I_ncx_sl + 3 * I_nak_sl + I_CaNa_sl
  I_Na_tot_sl2 = 3 * I_ncx_sl + 3 * I_nak_sl + I_CaNa_sl
  I_Na_tot_junc2 = 3 * I_ncx_junc + 3 * I_nak_junc + I_CaNa_junc
  d(Na_j)/dtime = (-I_Na_tot_junc) * Cmem / (Vjunc * Frdy) + J_na_juncsl / Vjunc * (Na_sl - Na_j) - dNa_Bj_dt
  d(Na_sl)/dtime = (-I_Na_tot_sl) * Cmem / (Vsl * Frdy) + J_na_juncsl / Vsl * (Na_j - Na_sl) + J_na_slmyo / Vsl * (Na_i - Na_sl) - dNa_Bsl_dt
  d(Na_i)/dtime = J_na_slmyo / Vmyo * (Na_sl - Na_i)
Component K_Concentration
  values: K_i = 120 mM
  I_K_tot = I_to + I_kr + I_ks + I_ki - 2 * I_nak + I_CaK + I_kp
  d(K_i)/dtime = 0
Component Ca_Concentrations
  values: Ca_j = 0.000175882 mM, Ca_sl = 0.00010678 mM, Ca_i = 8.7251e-05 mM
  I_Ca_tot_junc = I_Ca_junc + I_cabk_junc + I_pca_junc - 2 * I_ncx_junc
  I_Ca_tot_sl = I_Ca_sl + I_cabk_sl + I_pca_sl - 2 * I_ncx_sl
  d(Ca_j)/dtime = (-I_Ca_tot_junc) * Cmem / (Vjunc * 2 * Frdy) + J_ca_juncsl / Vjunc * (Ca_sl - Ca_j) - J_CaB_junction + J_SRCarel * Vsr / Vjunc + J_SRleak * Vmyo / Vjunc
  d(Ca_sl)/dtime = (-I_Ca_tot_sl) * Cmem / (Vsl * 2 * Frdy) + J_ca_juncsl / Vsl * (Ca_j - Ca_sl) + J_ca_slmyo / Vsl * (Ca_i - Ca_sl) - J_CaB_sl
  d(Ca_i)/dtime = (-J_serca) * Vsr / Vmyo - J_CaB_cytosol + J_ca_slmyo / Vmyo * (Ca_sl - Ca_i)
Component membrane_potential
  values: V_m = -81.4552 mV, stim_start = 10 msec, stim_period = 1000 msec, stim_duration = 5 msec, stim_amplitude = 9.5 uA per uF
  i_Stim = {-stim_amplitude if time - floor(time / stim_period) * stim_period >= stim_start and time - floor(time / stim_period) * stim_period <= stim_start + stim_duration; otherwise 0}
  I_Na_tot = I_Na_tot_junc + I_Na_tot_sl
  I_Cl_tot = I_ClCa + I_Clbk
  I_Ca_tot = I_Ca_tot_junc + I_Ca_tot_sl
  I_tot = I_Na_tot + I_Cl_tot + I_Ca_tot + I_K_tot
  d(V_m)/dtime = -(I_tot + i_Stim)